Curated chemical-gene interactions, Comparative Toxicogenomics Database
Organism: Anguilla anguilla

The compound results in increased expression of mRNA:
- TH (PMID 16543374)

Compound: Testosterone (MeSH D013739)
